Peptidase S9B
Organism: Homo sapiens
Source: UniProt family, family

Members (6):
1. DPP10, DPP4, DPP6, DPP8, DPP9, FAP